# Night blindness, congenital stationary
Organism: Homo sapiens
Source: DisGeNet, disease

Members (15):
CABP4, CACNA1F, CACNA2D4, GNAT1, GNB3, GPR179, GRK1, GRM6, LRIT3, NYX, PDE6B, RHO, SAG, SLC24A1, TRPM1